Equation: 4 hydroquinone + O2 = 4 benzosemiquinone + 2 H2O
Left side:
- 4 x hydroquinone: CHEBI:17594; formula C6H6O2, charge 0; SMILES Oc1ccc(O)cc1
- O2 [dioxygen]: CHEBI:15379; formula O2, charge 0; SMILES O=O
Right side:
- 4 x benzosemiquinone [1,4-benzosemiquinone]: CHEBI:17977; formula C6H5O2, charge 0; SMILES [O]c1ccc(O)cc1
- 2 x H2O [water]: CHEBI:15377; formula H2O, charge 0; SMILES O
Reaction SMILES (left to right): OC1=CC=C(O)C=C1.OC1=CC=C(O)C=C1.OC1=CC=C(O)C=C1.OC1=CC=C(O)C=C1.O=O>>[O]C1=CC=C(O)C=C1.[O]C1=CC=C(O)C=C1.[O]C1=CC=C(O)C=C1.[O]C1=CC=C(O)C=C1.[H]O[H].[H]O[H]
Status: approved, chemically balanced.

Enzymes curated in Swiss-Prot (111 proteins, 44 organisms):
- Agaricus placomyces (Mushroom): (B3EWI3; experimental; PMID:23093860)
- Anopheles gambiae (African malaria mosquito): (A5YVV0; experimental; PMID:22479493); Lac2 (Q58IU3; experimental; PMID:22198355); Mco1 (Q7PS90; experimental; PMID:25701385)
- Bacillus stratosphericus: cotA (A0A7T1FRB0; experimental; PMID:33676982)
- Bacillus subtilis (strain 168): cotA (P07788; experimental; PMID:11514528, PMID:11884407, PMID:18307408, PMID:20200715, PMID:22481612, PMID:27050268)
- Cerrena unicolor (Canker rot fungus) (Daedalea unicolor): (P85149; experimental); (P85308; experimental); (P85430; experimental; PMID:19283431); (P86327; experimental; PMID:20175123); (P86328; experimental; PMID:20175123)
- Cryptococcus deneoformans (strain B-3501A) (Cryptococcus neoformans var. neoformans serotype D): LAC1 (Q55P57; experimental; PMID:8300520)
- Cryptococcus neoformans (strain H99 / ATCC 208821 / CBS 10515 / FGSC 9487) (Cryptococcus neoformans var. grubii serotype A): LAC2 (J9VQZ4; by similarity); LAC1 (J9VY90; experimental; PMID:12581355)
- Drosophila melanogaster (Fruit fly): stw (A1Z6F5; by similarity); Mco1 (Q9VLC3; experimental; PMID:25701385)
- Fomitopsis schrenkii (Brown rot fungus): LCC2 (S8FGV1; experimental; PMID:34116754); LCC1 (S8FIE4; experimental; PMID:34116754)
- Galerina sp. (strain DSM 22662 / HC1): (P86351; experimental)
- Ganoderma australe (Bracket fungus) (Polyporus australis): (C0HLV7; experimental; PMID:34467865)
- Haloferax volcanii (strain ATCC 29605 / DSM 3757 / JCM 8879 / NBRC 14742 / NCIMB 2012 / VKM B-1768 / DS2) (Halobacterium volcanii): lccA (D4GPK6; experimental; PMID:19966030)
- Hericium coralloides (Coral tooth fungus) (Hericium ramosum): (B3A0L4; experimental; PMID:22367940)
- Lepiota magnispora (Mushroom) (Lepiota ventriosospora): (B3EWG2; experimental)
- Manduca sexta (Tobacco hawkmoth) (Tobacco hornworm): (Q8I8Y0; curator inference; PMID:19576986); Mco1 (Q8I8Y1; experimental; PMID:25701385)
- Melanocarpus albomyces (Myriococcum albomyces): LAC1 (Q70KY3; experimental; PMID:12111146)
- Sanghuangporus baumii (Phellinus baumii): (C0HJB2; experimental)
- Trametes hirsuta (White-rot fungus) (Coriolus hirsutus): (C0HLV6; experimental; PMID:34093489); (Q02497; by similarity)
- Trametes maxima (White-rot fungus) (Cerrena maxima): (D0VWU3; experimental; PMID:16944230, PMID:17012782)
- Tribolium castaneum (Red flour beetle): Mco1 (Q49I37; experimental; PMID:25701385); (Q49I41; experimental; PMID:22198355)
- Agaricus bisporus (White button mushroom): lcc1 (Q12541; by similarity); lcc2 (Q12542; by similarity)
- Anopheles sinensis (Mosquito): Lac2 (A0A084WL27; by similarity)
- Apis mellifera (Honeybee): lac2 (A0A7M7GPP7; by similarity)
- Arabidopsis thaliana (Mouse-ear cress): IRX12 (O80434); LAC2 (O81081); LAC16 (Q1PDH6); LAC3 (Q56YT0); LAC10 (Q6ID18); TT10 (Q84J37); LAC11 (Q8VZA1); LAC17 (Q9FJD5); LAC12 (Q9FLB5); LAC14 (Q9FY79); LAC9 (Q9LFD1); LAC8 (Q9LFD2); LAC1 (Q9LMS3); LAC13 (Q9LYQ2); LAC5 (Q9SIY8); LAC7 (Q9SR40); LAC6 (Q9ZPY2)
- Aspergillus nidulans (strain FGSC A4 / ATCC 38163 / CBS 112.46 / NRRL 194 / M139) (Emericella nidulans): yA (P17489; by similarity)
- Bombyx mori (Silk moth): Laccase2 (A0A8R2QVC6; curator inference; PMID:19168135, PMID:25460512)
- Botrytis cinerea (Noble rot fungus) (Botryotinia fuckeliana): lcc1 (Q12570; by similarity); lcc3 (Q96UM2; by similarity); lcc2 (Q96WM9; by similarity)
- Cryphonectria parasitica (Chestnut blight fungus) (Endothia parasitica): LAC-1 (Q03966; by similarity)
- Helicoverpa armigera (Cotton bollworm) (Heliothis armigera): Mco1 (A0A0F7LJ96; by similarity)
- Megacopta punctatissima (Japanese common plataspid stinkbug): laccase2 (E9RH11; by similarity)
- Monochamus alternatus (Japanese pine sawyer beetle): (A7XQS2; by similarity)
- Neurospora crassa (strain ATCC 24698 / 74-OR23-1A / CBS 708.71 / DSM 1257 / FGSC 987): lacc (P06811; by similarity)
- Nysius plebeius (Australian false chinch bug): laccase2 (E9RH12; by similarity)
- Oryza sativa subsp. indica (Rice): LAC18 (A2XCN6); LAC20 (A2Y9C2); LAC19 (A2Y9C5)
- Oryza sativa subsp. japonica (Rice): LAC12 (B9FJH4); LAC13 (P0DKK6); LAC11 (Q0DHL5); LAC25 (Q0IP28); LAC22 (Q0IQU1); LAC8 (Q0JHP8); LAC10 (Q10ND7); LAC24 (Q2QUN2); LAC23 (Q2QYS3); LAC21 (Q2QZ80); LAC20 (Q2R0L0); LAC19 (Q2R0L2); LAC17 (Q2RBK2); LAC15 (Q339K6); LAC18 (Q53LU4); LAC6 (Q5N7A3); LAC7 (Q5N7B4); LAC5 (Q5N9W4); LAC4 (Q5N9X2); LAC1 (Q5ZCW1); LAC14 (Q69L99); LAC9 (Q6Z8L2); LAC16 (Q7XE50); LAC2 (Q8RYM9); LAC3 (Q941X2)
- Phlebia radiata (Wrinkled crust fungus): LAC (Q01679; by similarity)
- Pleurotus ostreatus (Oyster mushroom) (Agaricus ostreatus): POX1 (Q12729; by similarity); POX2 (Q12739; by similarity)
- Podospora anserina (Pleurage anserina): LAC2 (P78722; by similarity)
- Pycnoporus cinnabarinus (Cinnabar-red polypore) (Trametes cinnabarina): LCC3-1 (O59896; by similarity)
- Riptortus pedestris (Bean bug): laccase2 (E9RH10; by similarity)
- Thanatephorus cucumeris (Black scurf of potato) (Rhizoctonia solani): LCC1 (P56193; by similarity); LCC2 (Q02075; by similarity); LCC3 (Q02079; by similarity); LCC4 (Q02081; by similarity)
- Trametes versicolor (White-rot fungus) (Coriolus versicolor): LCC5 (Q12717; by similarity); LCC2 (Q12718; by similarity); LCC4 (Q12719; by similarity)
- Trametes villosa (White-rot fungus): LCC1 (Q99044; by similarity); LCC2 (Q99046; by similarity); LCC3 (Q99049; by similarity); LCC4 (Q99055; by similarity); LCC5 (Q99056; by similarity)
- Trichophyton mentagrophytes (strain ATCC MYA-4681 / CBS 112371) (Arthroderma benhamiae): ARB_05828 (D4APX3; by similarity)

Literature: PMID:13584395, PMID:13618260, PMID:14304827

Enzyme classification: EC 1.10.3.2, laccase
Gene Ontology function: GO:0052716 hydroquinone:oxygen oxidoreductase activity
Cross-references: MetaCyc LACCASE-RXN; KEGG R00083
Rhea entry RHEA:11276.
